# NEGF
Organism: Homo sapiens
Source: Raredon 2019

Ligand -> receptor pairs (+ joins subunits):
- PTN -> PTPRB

Ligand-side genes: PTN (Pleiotrophin)
Receptor genes: PTPRB (Receptor-type tyrosine-protein phosphatase beta)